MYH4: pathway-derived functional interactions
Reactome functional interaction network. Organism: Homo sapiens.

- MYH4 is acted on by [catalysis] NFATC1, NFATC2, NFATC3, NFATC4.
- MYH4 is functionally linked, without direction, to [same complex, shared input] ACTA1, ACTA2, ACTB, ACTBL2, ACTC1, ACTG1, ACTG2, ACTR1A, ACTR1B.